Left side:
- guanosine (inside): CHEBI:16750; formula C10H13N5O5, charge 0; SMILES Nc1nc2c(ncn2[C@@H]2O[C@H](CO)[C@@H](O)[C@H]2O)c(=O)[nH]1
- H(+) [hydron] (inside): CHEBI:15378; formula H, charge 1; SMILES [H+]
Right side:
- guanosine (outside): CHEBI:16750; formula C10H13N5O5, charge 0; SMILES Nc1nc2c(ncn2[C@@H]2O[C@H](CO)[C@@H](O)[C@H]2O)c(=O)[nH]1
- H(+) [hydron] (outside): CHEBI:15378; formula H, charge 1; SMILES [H+]
Reaction SMILES (left to right): NC1=NC2=C(N=CN2[C@@H]2O[C@H](CO)[C@@H](O)[C@H]2O)C(=O)N1.[H+]>>NC1=NC2=C(N=CN2[C@@H]2O[C@H](CO)[C@@H](O)[C@H]2O)C(=O)N1.[H+]
Status: approved, transport across a membrane, chemically balanced.

Enzymes curated in Swiss-Prot (2 proteins, 2 organisms):
- Escherichia coli (strain K12): nupG, Nucleoside permease NupG (P0AFF4; experimental; PMID:15513740, PMID:374403)
- Leishmania donovani: NT2, Nucleoside transporter 2 (Q9NBV4; experimental; PMID:10783393, PMID:12807872, PMID:12835315, PMID:15501825, PMID:16464630)

Literature: PMID:15513740

These participants make up RHEA:70915: guanosine(in) + H(+)(in) = guanosine(out) + H(+)(out)
Cross-references: EcoCyc TRANS-RXN-474; MetaCyc TRANS-RXN-474
